A biochemical reaction

## Equation
(2S)-Ethylmalonyl-CoA + NADP+ <=> Crotonoyl-CoA + CO2 + NADPH + H+

## Compounds
NADPH (C00005, C21H30N7O17P3)
NADP+ (C00006, C21H29N7O17P3)
CO2 (C00011, CO2)
H+ (C00080, H)
Crotonoyl-CoA (C00877, C25H40N7O17P3S)
(2S)-Ethylmalonyl-CoA (C18026, C26H42N7O19P3S)

## Substrate-product pairs
NADPH / NADP+ (RC00001)
Crotonoyl-CoA / (2S)-Ethylmalonyl-CoA (RC02481)

## Pathways
Glyoxylate and dicarboxylate metabolism (map00630)
Metabolic pathways (map01100)
Microbial metabolism in diverse environments (map01120)
Carbon metabolism (map01200)

## Modules
Ethylmalonyl pathway (M00373)

This reaction is ethylmalonyl-CoA:NADP+ oxidoreductase (decarboxylating).
KEGG reaction R09291

## Enzymes
crotonyl-CoA carboxylase/reductase (EC 1.3.1.85)

## Orthologs
crotonyl-CoA carboxylase/reductase (ccr, K14446)

## Comment
crotonyl-CoA carboxylase/reductase
